Intrinsic apoptosis pathway and venetoclax resistance in CLL
Treatment Refractoriness in Chronic Lymphocytic Leukemia: Old and New Molecular Biomarkers. Nawar Maher, et al. Int J Mol Sci. 2023 Jun;24(12). PMC10299596, F2

Intrinsic apoptosis pathway and venetoclax resistance in CLL. (A) Upon activation of the intrinsic apoptosis pathway by cellular stress, BH3-only proteins inhibit the anti-apoptotic proteins BCL2, BCL-xL, and MCL1. This inhibition leads to the activation and oligomerization of Bak and Bax, resulting in mitochondrial outer membrane permeabilization (MOMP). MOMP-mediated release of cytochrome c and SMAC leads to the formation of apoptosome, which results in the activation of caspase proteins leading to cell death. The anti-apoptotic BCL2 proteins inhibit this process by sequestering the pro-apoptotic proteins by binding to their BH3 motifs. (B) In CLL, BCL2 is overexpressed in 20–40% of the cases. The loss of miR-15 and miR-16 miRNAs leads to increased levels of BCL2, providing a survival advantage for the tumor. (C) Venetoclax induces apoptosis by binding to BCL2 protein, which is commonly found to be overexpressed in CLL. (D) Among venetoclax resistance mechanisms (i) BCL2 point mutations, which reduce the affinity for venetoclax (ii) upregulation of MCL-1 and BCL-xL abrogates venetoclax antitumor effect
